SLC45A2: pathway-derived functional interactions
Reactome functional interaction network. Organism: Homo sapiens.

SLC45A2 acts on [activation] TYR.
SLC45A2 is functionally linked, without direction, to [same reaction] OCA2.